xpnpep3 (ZFIN:ZDB-GENE-040426-2076)
GO-CAM causal activity model. Organism: Danio rerio.

Annotated activities:
- xpnpep3 acts causally upstream of or within gastrulation [PMID 20179356]